RHEA:31043: (S)-2-methyl-3-oxopropanoate + NAD(+) + H2O = methylmalonate + NADH + 2 H(+)

Left side:
- (S)-2-methyl-3-oxopropanoate [(S)-methylmalonate semialdehyde]: CHEBI:62413; formula C4H5O3, charge -1; SMILES C[C@@H](C=O)C(=O)[O-]
- NAD(+) [NAD(1−)]: CHEBI:57540; formula C21H26N7O14P2, charge -1; SMILES NC(=O)c1ccc[n+]([C@@H]2O[C@H](COP(=O)([O-])OP(=O)([O-])OC[C@H]3O[C@@H](n4cnc5c(N)ncnc54)[C@H](O)[C@@H]3O)[C@@H](O)[C@H]2O)c1
- H2O [water]: CHEBI:15377; formula H2O, charge 0; SMILES O
Right side:
- methylmalonate [methylmalonate(2−)]: CHEBI:17453; formula C4H4O4, charge -2; SMILES CC(C(=O)[O-])C(=O)[O-]
- NADH [NADH(2−)]: CHEBI:57945; formula C21H27N7O14P2, charge -2; SMILES NC(=O)C1=CN([C@@H]2O[C@H](COP(=O)([O-])OP(=O)([O-])OC[C@H]3O[C@@H](n4cnc5c(N)ncnc54)[C@H](O)[C@@H]3O)[C@@H](O)[C@H]2O)C=CC1
- 2 x H(+) [hydron]: CHEBI:15378; formula H, charge 1; SMILES [H+]
Reaction SMILES (left to right): C[C@@H](C=O)C(=O)[O-].NC(=O)C1=CC=C[N+]([C@@H]2O[C@H](COP(=O)([O-])OP(=O)([O-])OC[C@H]3O[C@@H](N4C=NC5=C4N=CN=C5N)[C@H](O)[C@@H]3O)[C@@H](O)[C@H]2O)=C1.[H]O[H]>>CC(C(=O)[O-])C(=O)[O-].NC(=O)C1=CN([C@@H]2O[C@H](COP(=O)([O-])OP(=O)([O-])OC[C@H]3O[C@@H](N4C=NC5=C4N=CN=C5N)[C@H](O)[C@@H]3O)[C@@H](O)[C@H]2O)C=CC1.[H+].[H+]
Status: approved, chemically balanced.
Gene Ontology function: GO:0004029 aldehyde dehydrogenase (NAD+) activity
Cross-references: KEGG R03869
Specific form of: an aldehyde + NAD(+) + H2O = a carboxylate + NADH + 2 H(+) (RHEA:16185)
